irx5a (ZFIN:ZDB-GENE-010716-2)
Organism: Danio rerio
Type: Gene Ontology causal activity model

Annotated activities:
- irx5a acts causally upstream of or within regulation of chondrocyte differentiation [genetic interaction: PMID 26555055]
- irx5a acts causally upstream of or within embryonic skeletal joint development [genetic interaction: PMID 26555055]